ihfA regulon
Escherichia coli K-12 MG1655, CoryneRegNet 7

Regulator gene: b1712, integration host factor subunit alpha

Activated targets (136):
Operon starting at b4314
  - fimA (b4314), type 1 fimbriae major subunit: site TAACTTATTGATA and TAACTGTTTGATA, experimental (RegulonDB)
  - fimG (b4319), type 1 fimbriae minor subunit FimG: experimental (RegulonDB)
  - fimI (b4315), putative fimbrial protein FimI: experimental (RegulonDB)
  - fimF (b4318), type 1 fimbriae minor subunit FimF: experimental (RegulonDB)
  - fimC (b4316), type 1 fimbriae periplasmic chaperone: experimental (RegulonDB)
  - fimD (b4317), type I fimbriae usher protein: experimental (RegulonDB)
  - fimH (b4320), type 1 fimbriae D-mannose specific adhesin: experimental (RegulonDB)
Operon starting at b2725
  - hycB (b2724), hydrogenase 3: experimental (RegulonDB)
  - hycC (b2723), hydrogenase 3 membrane subunit HycC: experimental (RegulonDB)
  - hycI (b2717), hydrogenase 3 maturation protease: experimental (RegulonDB)
  - hycA (b2725), regulator of the transcriptional regulator FhlA: site TAACAATAAATTA, experimental (RegulonDB)
  - hycD (b2722), hydrogenase 3 membrane subunit HycD: experimental (RegulonDB)
  - hycE (b2721), hydrogenase 3 large subunit: experimental (RegulonDB)
  - hycF (b2720), hydrogenase 3: experimental (RegulonDB)
  - hycG (b2719), hydrogenase 3: experimental (RegulonDB)
  - hycH (b2718), formate hydrogenlyase assembly protein: experimental (RegulonDB)
Operon starting at b2221
  - atoE (b2223), short chain fatty acid transporter: experimental (RegulonDB)
  - atoB (b2224), acetyl-CoA acetyltransferase: experimental (RegulonDB)
  - atoA (b2222), acetyl-CoA:acetoacetyl-CoA transferase subunit beta: experimental (RegulonDB)
  - atoD (b2221), acetyl-CoA:acetoacetyl-CoA transferase subunit alpha: site TCAATTAGTTAAA and ATAATCTCATTCT, experimental (RegulonDB)
Operon starting at b1304
  - pspB (b1305), phage shock protein B: experimental (RegulonDB)
  - pspC (b1306), phage shock protein C: experimental (RegulonDB)
  - pspA (b1304), phage shock protein A: site TATAAATCAAAAA, experimental (RegulonDB)
  - pspD (b1307), phage shock protein D: experimental (RegulonDB)
  - pspE (b1308), thiosulfate sulfurtransferase PspE: experimental (RegulonDB)
Operon starting at b1388
  - paaC (b1390), phenylacetyl-CoA 1,2-epoxidase, structural subunit: experimental (RegulonDB)
  - paaE (b1392), phenylacetyl-CoA 1,2-epoxidase, reductase subunit: experimental (RegulonDB)
  - paaK (b1398), phenylacetate-CoA ligase: experimental (RegulonDB)
  - paaA (b1388), phenylacetyl-CoA 1,2-epoxidase, monooxygenase subunit: site TCCGCAGTTGCTA, experimental (RegulonDB)
  - paaF (b1393), putative 2,3-dehydroadipyl-CoA hydratase: experimental (RegulonDB)
  - paaG (b1394), putative ring 1,2-epoxyphenylacetyl-CoA isomerase (oxepin-CoA forming): experimental (RegulonDB)
  - paaH (b1395), 3-hydroxyadipyl-CoA dehydrogenase: experimental (RegulonDB)
  - paaD (b1391), phenylacetate degradation protein: experimental (RegulonDB)
  - paaI (b1396), phenylacetyl-CoA thioesterase: experimental (RegulonDB)
  - paaJ (b1397), beta-ketoadipyl-CoA thiolase: experimental (RegulonDB)
  - paaB (b1389), phenylacetyl-CoA 1,2-epoxidase subunit B: experimental (RegulonDB)
Operon starting at b0904
  - focA (b0904), formate channel FocA: site TATTTGATTATCC, experimental (RegulonDB)
  - pflB (b0903), pyruvate formate-lyase: experimental (RegulonDB)
Operon starting at b1684
  - sufD (b1681), Fe-S cluster scaffold complex subunit SufD: experimental (RegulonDB)
  - sufS (b1680), L-cysteine desulfurase: experimental (RegulonDB)
  - sufB (b1683), Fe-S cluster scaffold complex subunit SufB: experimental (RegulonDB)
  - sufE (b1679), sulfur carrier protein SufE: experimental (RegulonDB)
  - sufA (b1684), iron-sulfur cluster insertion protein SufA: site TCATTGTTAGATA, experimental (RegulonDB)
  - sufC (b1682), Fe-S cluster scaffold complex subunit SufC: experimental (RegulonDB)
Operon starting at b1508
  - hipB (b1508), antitoxin/DNA-binding transcriptional repressor HipB: site TAAGGCGTTGATG, experimental (RegulonDB)
  - hipA (b1507), serine/threonine-protein kinase toxin HipA: experimental (RegulonDB)
- dps (b0812), DNA protection during starvation protein: site AAAGATTCAATGA, experimental (RegulonDB)
Operon starting at b1224
  - narJ (b1226), nitrate reductase 1 molybdenum cofactor assembly chaperone: experimental (RegulonDB)
  - narI (b1227), nitrate reductase A subunit gamma: experimental (RegulonDB)
  - narG (b1224), nitrate reductase A subunit alpha: site ATTTACAGTCTGT, experimental (RegulonDB)
  - narH (b1225), nitrate reductase A subunit beta: experimental (RegulonDB)
Operon starting at b3575
  - lyxK (b3580), L-xylulose kinase: experimental (RegulonDB)
  - yiaK (b3575), 2,3-diketo-L-gulonate reductase: site TTGAAATTCATCA, experimental (RegulonDB)
  - sgbU (b3582), putative L-xylulose 5-phosphate 3-epimerase: experimental (RegulonDB)
  - yiaO (b3579), 2,3-diketo-L-gulonate:Na(+) symporter - periplasmic binding protein: experimental (RegulonDB)
  - yiaM (b3577), 2,3-diketo-L-gulonate:Na(+) symporter - membrane subunit: experimental (RegulonDB)
  - yiaN (b3578), 2,3-diketo-L-gulonate:Na(+) symporter - membrane subunit: experimental (RegulonDB)
  - sgbE (b3583), L-ribulose-5-phosphate 4-epimerase SgbE: experimental (RegulonDB)
  - yiaL (b3576), DUF386 domain-containing protein YiaL: experimental (RegulonDB)
  - sgbH (b3581), 3-keto-L-gulonate-6-phosphate decarboxylase SgbH: experimental (RegulonDB)
Operon starting at b2726
  - hypA (b2726), hydrogenase 3 Ni(2(+)) incorporation protein HypA: site TAATTTATTGTTA, experimental (RegulonDB)
  - hypD (b2729), Fe-(CN)2CO cofactor assembly scaffold protein HypD: experimental (RegulonDB)
  - hypC (b2728), hydrogenase maturation factor HypC: experimental (RegulonDB)
  - hypB (b2727), hydrogenase isoenzymes Ni(2(+)) incorporation protein HypB: experimental (RegulonDB)
  - fhlA (b2731), DNA-binding transcriptional activator FhlA: experimental (RegulonDB)
  - hypE (b2730), carbamoyl dehydratase HypE: experimental (RegulonDB)
Operon starting at b0811
  - glnP (b0810), L-glutamine ABC transporter membrane subunit: experimental (RegulonDB)
  - glnQ (b0809), L-glutamine ABC transporter ATP binding subunit: experimental (RegulonDB)
  - glnH (b0811), L-glutamine ABC transporter periplasmic binding protein: site CAACACAGTGATT and TTGATTTTTCGAG, experimental (RegulonDB)
- adiA (b4117), arginine decarboxylase, degradative: experimental (RegulonDB)
Operon starting at b1481
  - sra (b1480), ribosome-associated protein Sra: experimental (RegulonDB)
Operon starting at b1210
  - hemA (b1210), glutamyl-tRNA reductase: experimental (RegulonDB)
  - prfA (b1211), peptide chain release factor RF1: experimental (RegulonDB)
  - prmC (b1212), protein-(glutamine-N(5)) methyltransferase: experimental (RegulonDB)
Operon starting at b3421
  - rtcA (b4475), RNA 3'-terminal phosphate cyclase: experimental (RegulonDB)
  - rtcB (b3421), RNA-splicing ligase: site TAATTTTTTAATT and ATTCATTGTTTTA, experimental (RegulonDB)
Operon starting at b3687
  - ibpB (b3686), small heat shock protein IbpB: site GAATTAGTTGATT, experimental (RegulonDB)
Operon starting at b3260
  - dusB (b3260), tRNA-dihydrouridine synthase B: site GATGATTTTTATG, experimental (RegulonDB)
  - fis (b3261), DNA-binding transcriptional dual regulator Fis: experimental (RegulonDB)
- dcuD (b3227), putative transporter DcuD: site ACAGGATTGAAAG, experimental (RegulonDB)
- uspA (b3495), universal stress protein A: site GAATATATTGATA, experimental (RegulonDB)
- narK (b1223), nitrate:nitrite antiporter NarK: site CCGTGAAAAATCT, experimental (RegulonDB)
Operon starting at b3544
  - dppC (b3542), dipeptide ABC transporter membrane subunit DppC: experimental (RegulonDB)
  - dppA (b3544), dipeptide ABC transporter periplasmic binding protein: site CATTGCAGAATTT, experimental (RegulonDB)
  - dppF (b3540), dipeptide ABC transporter ATP binding subunit DppF: experimental (RegulonDB)
  - dppB (b3543), dipeptide ABC transporter membrane subunit DppB: experimental (RegulonDB)
  - dppD (b3541), dipeptide ABC transporter ATP binding subunit DppD: experimental (RegulonDB)
Operon starting at b3118
  - tdcA (b3118), DNA-binding transcriptional activator TdcA: site ACCTTTAAATATC, experimental (RegulonDB)
  - tdcG (b4471), L-serine deaminase III: experimental (RegulonDB)
  - tdcF (b3113), putative enamine/imine deaminase: experimental (RegulonDB)
  - tdcC (b3116), threonine/serine:H(+) symporter TdcC: experimental (RegulonDB)
  - tdcB (b3117), catabolic threonine dehydratase: experimental (RegulonDB)
  - tdcD (b3115), propionate kinase: experimental (RegulonDB)
  - tdcE (b3114), 2-oxobutanoate formate-lyase/pyruvate formate-lyase 4: experimental (RegulonDB)
Operon starting at b1040
  - csgE (b1039), curli assembly component CsgE: experimental (RegulonDB)
  - csgF (b1038), curli assembly component CsgF: experimental (RegulonDB)
  - csgD (b1040), DNA-binding transcriptional dual regulator CsgD: site TTAAACATGTAACTAAATGTAACTCGTTATATTAAAATGTTAACCTTAAGGTTTTATTAA and AAATGGTGATAACTTACTAATAATGCATAT, experimental (RegulonDB)
  - csgG (b1037), curli secretion channel: experimental (RegulonDB)
Operon starting at b4026
  - yjbG (b4028), capsule biosynthesis GfcC family protein YjbG: experimental (RegulonDB)
  - yjbH (b4029), putative lipoprotein YjbH: experimental (RegulonDB)
  - yjbE (b4026), uncharacterized protein YjbE: site TTAAGTTTATGAT, experimental (RegulonDB)
  - yjbF (b4027), lipoprotein YjbF: experimental (RegulonDB)
Operon starting at b0140
  - yadV (b0140), putative fimbrial chaperone YadV: experimental (RegulonDB)
  - htrE (b0139), putative fimbrial usher protein HtrE: experimental (RegulonDB)
- paaZ (b1387), fused 3-oxo-5,6-dehydrosuberyl-CoA semialdehyde dehydrogenase and oxepin-CoA hydrolase: site TAGCAACTGCGGA, experimental (RegulonDB)
- fnr (b1334), DNA-binding transcriptional dual regulator FNR: site TTGAAAACCCTTAA, experimental (RegulonDB)
Operon starting at b4014
  - aceK (b4016), isocitrate dehydrogenase kinase/phosphatase: experimental (RegulonDB)
  - aceA (b4015), isocitrate lyase: experimental (RegulonDB)
  - aceB (b4014), malate synthase A: site TATCAACAAGTTA and ATTCAGCACCTTA, experimental (RegulonDB)
Operon starting at b2979
  - glcA (b2975), glycolate/lactate:H(+) symporter GlcA: experimental (RegulonDB)
  - glcB (b2976), malate synthase G: experimental (RegulonDB)
  - glcG (b2977), putative heme-binding protein GlcG: experimental (RegulonDB)
  - glcD (b2979), glycolate dehydrogenase, predicted FAD-linked subunit: site ATGTTAAATTGAT, experimental (RegulonDB)
  - glcF (b4467), glycolate dehydrogenase,: experimental (RegulonDB)
  - glcE (b4468), glycolate dehydrogenase, predicted FAD-binding subunit: experimental (RegulonDB)
Operon starting at b3212
  - gltF (b3214), periplasmic protein GltF: experimental (RegulonDB)
  - gltB (b3212), glutamate synthase subunit GltB: site AGTCATTTAATAA and TTTCAGTCATTTA, experimental (RegulonDB)
  - gltD (b3213), glutamate synthase subunit GltD: experimental (RegulonDB)
Operon starting at b2764
  - cysH (b2762), phosphoadenosine phosphosulfate reductase: experimental (RegulonDB)
  - cysJ (b2764), sulfite reductase, flavoprotein subunit: site AATGAAAAACAAA, experimental (RegulonDB)
  - cysI (b2763), sulfite reductase, hemoprotein subunit: experimental (RegulonDB)
- yeiL (b2163), DNA-binding transcriptional activator YeiL: site CAAGCGTCTGATT and TAATAAATCTATT, experimental (RegulonDB)
- pspG (b4050), phage shock protein G: site AAATCAATAGATT, experimental (RegulonDB)
Operon starting at b2677
  - proX (b2679), glycine betaine ABC transporter periplasmic binding protein ProX: experimental (RegulonDB)
  - proV (b2677), glycine betaine ABC transporter ATP binding subunit ProV: site TTCTCAGTATGTTA and ATCGAACAAGGACTT, experimental (RegulonDB)
  - proW (b2678), glycine betaine ABC transporter membrane subunit ProW: experimental (RegulonDB)
- rpoH (b3461), RNA polymerase sigma factor RpoH: site TAAGCCATTGATA, experimental (RegulonDB)
Operon starting at b3728
  - pstS (b3728), phosphate ABC transporter periplasmic binding protein: site ATAAAGCATTGTT, experimental (RegulonDB)
  - pstC (b3727), phosphate ABC transporter membrane subunit PstC: experimental (RegulonDB)
  - pstB (b3725), phosphate ABC transporter ATP binding subunit: experimental (RegulonDB)
  - phoU (b3724), negative regulator of the pho regulon: experimental (RegulonDB)
  - pstA (b3726), phosphate ABC transporter membrane subunit PstA: experimental (RegulonDB)
- gltA (b0720), citrate synthase: site AAATTAGATGATT, experimental (RegulonDB)
- gcd (b0124), quinoprotein glucose dehydrogenase: site AATGAATAGTTTT, experimental (RegulonDB)
- fimB (b4312), Type 1 fimbriae regulatory protein FimB: site TTAACTATTTGTT, experimental (RegulonDB)
- folA (b0048), dihydrofolate reductase: site AATATAAAATTTT, experimental (RegulonDB)

Repressed targets (58):
Operon starting at b2288
  - nuoL (b2278), NADH:quinone oxidoreductase subunit L: experimental (RegulonDB)
  - nuoF (b2284), NADH:quinone oxidoreductase subunit F: experimental (RegulonDB)
  - nuoH (b2282), NADH:quinone oxidoreductase subunit H: experimental (RegulonDB)
  - nuoJ (b2280), NADH:quinone oxidoreductase subunit J: experimental (RegulonDB)
  - nuoB (b2287), NADH:quinone oxidoreductase subunit B: experimental (RegulonDB)
  - nuoC (b2286), NADH:quinone oxidoreductase subunit CD: experimental (RegulonDB)
  - nuoK (b2279), NADH:quinone oxidoreductase subunit K: experimental (RegulonDB)
  - nuoM (b2277), NADH:quinone oxidoreductase subunit M: experimental (RegulonDB)
  - nuoE (b2285), NADH:quinone oxidoreductase subunit E: experimental (RegulonDB)
  - nuoN (b2276), NADH:quinone oxidoreductase subunit N: experimental (RegulonDB)
  - nuoG (b2283), NADH:quinone oxidoreductase subunit G: experimental (RegulonDB)
  - nuoI (b2281), NADH:quinone oxidoreductase subunit I: experimental (RegulonDB)
  - nuoA (b2288), NADH:quinone oxidoreductase subunit A: site TGTCAACTTTAAC and TAACAAAAGTTTC and TAACCTTTTGTCA, experimental (RegulonDB)
Operon starting at b2240
  - glpQ (b2239), glycerophosphoryl diester phosphodiesterase GlpQ: experimental (RegulonDB)
  - glpT (b2240), sn-glycerol 3-phosphate:phosphate antiporter: site AACAGCCTGATTC and ACCAAATAGTAAG, experimental (RegulonDB)
- osmE (b1739), osmotically-inducible lipoprotein OsmE: site TATCAGCGTGTTA, experimental (RegulonDB)
- sodB (b1656), superoxide dismutase (Fe): site TACCCTGTTGTTA, experimental (RegulonDB)
Operon starting at b0894
  - dmsA (b0894), dimethyl sulfoxide reductase subunit A: site TTTCAAATTATTC, experimental (RegulonDB)
  - dmsC (b0896), dimethyl sulfoxide reductase subunit C: experimental (RegulonDB)
  - dmsB (b0895), dimethyl sulfoxide reductase subunit B: experimental (RegulonDB)
- nmpC (b0553), pseudo: site AATAAATCTATTA, experimental (RegulonDB)
- ulaG (b4192), L-ascorbate-6-phosphate lactonase: experimental (RegulonDB)
Operon starting at b4193
  - ulaF (b4198), L-ribulose-5-phosphate 4-epimerase UlaF: experimental (RegulonDB)
  - ulaD (b4196), 3-keto-L-gulonate-6-phosphate decarboxylase UlaD: experimental (RegulonDB)
  - ulaC (b4195), L-ascorbate specific PTS enzyme IIA component: experimental (RegulonDB)
  - ulaE (b4197), L-ribulose-5-phosphate 3-epimerase UlaE: experimental (RegulonDB)
  - ulaB (b4194), L-ascorbate specific PTS enzyme IIB component: experimental (RegulonDB)
  - ulaA (b4193), L-ascorbate specific PTS enzyme IIC component: experimental (RegulonDB)
- mtr (b3161), tryptophan:H(+) symporter Mtr: experimental (RegulonDB)
- uspB (b3494), universal stress protein B: site TATCAATATATTC, experimental (RegulonDB)
Operon starting at b1892
  - flhD (b1892), DNA-binding transcriptional dual regulator FlhD: site ACTCAATTACTTA, experimental (RegulonDB)
  - flhC (b1891), DNA-binding transcriptional dual regulator FlhC: experimental (RegulonDB)
Operon starting at b4069
  - acs (b4069), acetyl-CoA synthetase (AMP-forming): site TTTGAGGAACATG and GTTGAAAAAGAGG and CATGCACTTACAA, experimental (RegulonDB)
  - actP (b4067), acetate/glycolate:cation symporter: experimental (RegulonDB)
  - yjcH (b4068), DUF485 domain-containing inner membrane protein YjcH: experimental (RegulonDB)
Operon starting at b3405
  - ompR (b3405), DNA-binding transcriptional dual regulator OmpR: site ATCAACGAGATGA and GCATATTAAACAG and ATTATTGATTCTG, experimental (RegulonDB)
  - envZ (b3404), sensor histidine kinase EnvZ: experimental (RegulonDB)
- ndh (b1109), NADH:quinone oxidoreductase II: site CATTCATGTTATT and TAACCTGTTGTTA and ACAAAACTTGATT, experimental (RegulonDB)
- sodA (b3908), superoxide dismutase (Mn): site AAGTACGGCATTG and CAATATCATTTAA and CAAAACCATACCC and TGAACCAACTGCT, experimental (RegulonDB)
Operon starting at b0910
  - ihfB (b0912), integration host factor subunit beta: site TACCTGCGTGCTT and AAGCATCCCGTGA and AATCAGCCTGTCT and TCGCAACTGTTAA and TAATTCTCTGACT and AATCAAGCACTAA, experimental (RegulonDB)
Operon starting at b4039
  - ubiC (b4039), chorismate lyase: site GATCACTTAATTT, experimental (RegulonDB)
  - ubiA (b4040), 4-hydroxybenzoate octaprenyltransferase: experimental (RegulonDB)
Operon starting at b2435
  - hemF (b2436), coproporphyrinogen III oxidase: site TTCGAAAAAGCGA, experimental (RegulonDB)
  - amiA (b2435), N-acetylmuramoyl-L-alanine amidase A: site TGAAATGAAAAGT, experimental (RegulonDB)
Operon starting at b1922
  - tcyJ (b1920), cystine ABC transporter periplasmic binding protein: experimental (RegulonDB)
  - fliZ (b1921), DNA-binding transcriptional regulator FliZ: experimental (RegulonDB)
  - fliA (b1922), RNA polymerase sigma factor FliA: site CTACAAAAATGTGCAA and ATTCAATAAATTGCAA, experimental (RegulonDB)
- yiaJ (b3574), DNA-binding transcriptional repressor PlaR: site TTTTGAAATTCAT, experimental (RegulonDB)
Operon starting at b4725
  - rseA (b2572), anti-sigma-E factor RseA: experimental (RegulonDB)
  - rseB (b2571), anti-sigma factor stabilizing protein RseB: experimental (RegulonDB)
  - rseC (b2570), regulatory protein RseC: experimental (RegulonDB)
  - rpoE (b2573), RNA polymerase sigma factor RpoE: experimental (RegulonDB)
  - rseD (b4725), rpoE leader peptide: site GACGTGTTGATT, experimental (RegulonDB)
Operon starting at b1719
  - ihfA (b1712), integration host factor subunit alpha: site CAACTACCTGATT and GATCAGGCTTATG and TTACATTCGGATA, experimental (RegulonDB)
- ompC (b2215), outer membrane porin C: site AATCAATAACTTA, experimental (RegulonDB)
- hpt (b0125), hypoxanthine phosphoribosyltransferase: site AAAACTATTCATT, experimental (RegulonDB)
- tyrP (b1907), tyrosine:H(+) symporter: experimental (RegulonDB)
- osmY (b4376), osmotically inducible protein Y: site TATTTAACAAAGT and TTCCTTATTAGCC, experimental (RegulonDB)

Targets with both effects (26):
Operon starting at b0937
  - ssuC (b0934), aliphatic sulfonate ABC transporter membrane subunit: experimental (RegulonDB)
  - ssuB (b0933), aliphatic sulfonate ABC transporter ATP binding subunit: experimental (RegulonDB)
  - ssuA (b0936), aliphatic sulfonate ABC transporter periplasmic binding protein: experimental (RegulonDB)
  - ssuE (b0937), NADPH-dependent FMN reductase: site TAACCAATTGTTC, experimental (RegulonDB); site AATCTATAAATTA and AATCAATGAATTA, experimental (RegulonDB)
  - ssuD (b0935), FMNH2-dependent alkanesulfonate monooxygenase: experimental (RegulonDB)
- ompF (b0929), outer membrane porin F: site TTTAAGGAACTTT, experimental (RegulonDB); site TAAAGATTTGGTT and TATTTATATGATT, experimental (RegulonDB)
Operon starting at b3766
  - ilvG (b4488), pseudo: experimental (RegulonDB)
  - ilvD (b3771), dihydroxy-acid dehydratase: experimental (RegulonDB)
  - ilvE (b3770), branched-chain-amino-acid aminotransferase: experimental (RegulonDB)
  - ilvM (b3769), acetolactate synthase II subunit IlvM: experimental (RegulonDB)
  - ilvA (b3772), threonine deaminase: experimental (RegulonDB)
  - ilvX (b4669), uncharacterized protein IlvX: experimental (RegulonDB)
  - ilvL (b3766), ilvXGMEDA operon leader peptide: site AAACAACAATTTA and AGATCAAGCCTTA, experimental (RegulonDB)
Operon starting at b4070
  - nrfD (b4073), putative menaquinol-cytochrome c reductase subunit NrfD: experimental (RegulonDB)
  - nrfA (b4070), cytochrome c552 nitrite reductase: site CATGTTCCTCAAA, experimental (RegulonDB); site TTGTAAGTGCATG, experimental (RegulonDB)
  - nrfE (b4074), putative cytochrome c-type biogenesis protein NrfE: experimental (RegulonDB)
  - nrfG (b4076), putative formate-dependent nitrite reductase complex subunit NrfG: experimental (RegulonDB)
  - nrfB (b4071), periplasmic nitrite reductase penta-heme c-type cytochrome: experimental (RegulonDB)
  - nrfC (b4072), putative menaquinol-cytochrome c reductase 4Fe-4S subunit: experimental (RegulonDB)
  - nrfF (b4075), putative formate-dependent nitrite reductase complex subunit NrfF: experimental (RegulonDB)
Operon starting at b3365
  - nirB (b3365), nitrite reductase (NADH) large subunit: site TATACAAATCAGC, experimental (RegulonDB); site CAGACAATTCCGT, experimental (RegulonDB)
  - nirD (b3366), nitrite reductase (NADH) small subunit: experimental (RegulonDB)
  - cysG (b3368), siroheme synthase: experimental (RegulonDB)
  - nirC (b3367), nitrite transporter NirC: experimental (RegulonDB)
Operon starting at b2710
  - norW (b2711), NADH:flavorubredoxin reductase: experimental (RegulonDB)
  - norV (b2710), anaerobic nitric oxide reductase flavorubredoxin: site ATAGAGTAAAAAC, experimental (RegulonDB); site GAACACGCTGAAT, experimental (RegulonDB)

Targets with no stated sign (3):
- patA (b3073), putrescine aminotransferase: site AATCTAATTCCTT, experimental (RegulonDB)
Operon starting at b0032
  - carA (b0032), carbamoyl-phosphate synthetase small subunit: site TTGATTATAAAGG, experimental (RegulonDB)
  - carB (b0033), carbamoyl-phosphate synthetase large subunit: experimental (RegulonDB)
